Caption: Model for the regulation of liver glucose and lipid homeostasis in the presence (left) or the absence (right) of Grb14. (Left) Grb14 binds to the activated insulin receptor, inhibiting its catalytic activity, and to p62. Hepatic glucose production (HGP) is regulated by the transcription factor FoxO1, which is phosphorylated and inactivated by Akt in an insulin-dependent manner. Lipogenesis is controlled by the transcription factor SREBP-1c, which is regulated at the transcriptional level by LXR, and at the transcriptional and the posttranslational levels by insulin through the Akt-mTORC1 pathway. Under basal physiological conditions, Nrf2 is degraded by the proteasome and is expressed at a low level. (Right) Grb14 depletion enhances insulin signaling, improving insulin-dependent inhibition of hepatic glucose production. The increased p62 availability upon liver Grb14 depletion combined with the phosphorylation of p62 by the activated mTORC1 stabilized Nrf2, leading to the repression of LXR activity and blocking SREBP-1c and lipogenic gene expression.
Paper: Novel Grb14-Mediated Cross Talk between Insulin and p62/Nrf2 Pathways Regulates Liver Lipogenesis and Selective Insulin Resistance. Lucie Popineau, et al. Mol Cell Biol. 2016 Aug 15;36(16):2168-2181. PMC4968215, F10
Pathway figure: Model for the regulation of liver glucose and lipid homeostasis in the presence (left) or the absence (right) of Grb14
